Calcium
Bombyx mori, Comparative Toxicogenomics Database, MeSH D002118

Calcium results in increased activity of protein:
- LPR1 (PMID 18635456)
